An enzyme

[Reaction]
S-adenosyl-L-methionine + demethylgadusol = S-adenosyl-L-homocysteine + gadusol

[Reactions in KEGG]
S-Adenosyl-L-methionine + Demethylgadusol <=> S-Adenosyl-L-homocysteine + Gadusol (R13236)

[Substrates]
S-adenosyl-L-methionine; demethylgadusol

[Products]
S-adenosyl-L-homocysteine; gadusol

This enzyme is demethylgadusol O-methyltransferase.
EC 2.1.1.391
Class: Transferases > Transferring one-carbon groups > Methyltransferases
Systematic name: S-adenosyl-L-methionine:demethylgadusol 2-O-methyltransferase
Also called: gadusol synthase; desmethyl gadusol O-methyltransferase

[Comment]
The enzyme, present in egg-laying vertebrates, is involved in biosynthesis of the UV absorbing compound gadusol. It is a bifunctional enzyme that also catalyses EC 1.3.1.126, 2-epi-5-epi-valiolone dehydrogenase.

[Orthologs]
2-epi-5-epi-valiolone dehydrogenase / demethylgadusol O-methyltransferase (K27180)

[History]
EC 2.1.1.391 created 2023

[References]
Osborn AR et al. De novo synthesis of a sunscreen compound in vertebrates. Elife 4:05919 (2015) PMID:25965179
